iCstr1197FB23 (BioModels MODEL2304270003): Phenylalanine, tyrosine and tryptophan biosynthesis
Organism: Corynebacterium striatum
19 reactions and 22 genes.

1. 3-deoxy-D-arabino-heptulosonate 7-phosphate synthetase, EC 2.5.1.54
   D-Erythrose 4-phosphate + H2O + Phosphoenolpyruvate => 2-Dehydro-3-deoxy-D-arabino-heptonate 7-phosphate + Phosphate  (default)
   Genes: I6J27_07275
   Rhea 14717, 14718; KEGG R01826; MetaNetX MNXR97218

2. 3-dehydroquinate synthase, EC 4.2.3.4
   2-Dehydro-3-deoxy-D-arabino-heptonate 7-phosphate => 3-Dehydroquinate + Phosphate  (default)
   Genes: I6J27_08965
   Rhea 21968, 21969; KEGG R03083; MetaNetX MNXR97447

3. 3-dehydroquinate dehydratase, irreversible, EC 4.2.1.10
   3-Dehydroquinate => 3-Dehydroshikimate + H2O  (default)
   Genes: I6J27_04635 or I6J27_08970
   Rhea 21096, 21097; KEGG R03084; MetaNetX MNXR97449

4. Shikimate dehydrogenase, EC 1.1.1.25, 1.1.1.282
   3-Dehydroshikimate + H+ + NADPH <=> NADP+ + Shikimate  (default)
   Genes: I6J27_08945
   Rhea 17737, 17738; KEGG R02413; MetaNetX MNXR104378

5. Shikimate kinase, EC 2.7.1.71
   ATP + Shikimate => ADP + H+ + Shikimate 5-phosphate  (default)
   Genes: I6J27_08960
   Rhea 13121, 13122; KEGG R02412; MetaNetX MNXR104379

6. 3-phosphoshikimate 1-carboxyvinyltransferase, EC 2.5.1.19
   Phosphoenolpyruvate + Shikimate 5-phosphate <=> 5-O-(1-Carboxyvinyl)-3-phosphoshikimate + Phosphate  (default)
   Genes: I6J27_12560
   Rhea 21256, 21257; KEGG R03460; MetaNetX MNXR103226

7. Chorismate synthase, EC 4.2.3.5
   5-O-(1-Carboxyvinyl)-3-phosphoshikimate => Chorismate + Phosphate  (default)
   Genes: I6J27_08955
   Rhea 21020, 21021; KEGG R01714; MetaNetX MNXR96709

8. Anthranilate synthase, EC 4.1.3.27
   Chorismate + L-Glutamine => Anthranilate + L-Glutamate + H+ + Pyruvate  (default)
   Genes: I6J27_03430 or (I6J27_03425 and I6J27_03435) or (I6J27_03430 and I6J27_03435)
   Rhea 21732, 21733; KEGG R00986; MetaNetX MNXR95843

9. Anthranilate phosphoribosyltransferase, EC 2.4.2.18
   Anthranilate + 5-Phospho-alpha-D-ribose 1-diphosphate => Diphosphate + N-(5-Phospho-D-ribosyl)anthranilate  (default)
   Genes: I6J27_03425 or I6J27_03430
   Rhea 11768, 11769; KEGG R01073; MetaNetX MNXR95842

10. Phosphoribosylanthranilate isomerase (irreversible), EC 5.3.1.24
   N-(5-Phospho-D-ribosyl)anthranilate => 1-(2-Carboxyphenylamino)-1-deoxy-D-ribulose 5-phosphate  (default)
   Genes: I6J27_07590 or I6J27_03420
   Rhea 21540, 21541; KEGG R03509; MetaNetX MNXR103156

11. Indole-3-glycerol-phosphate synthase, EC 4.1.1.48
   1-(2-Carboxyphenylamino)-1-deoxy-D-ribulose 5-phosphate + H+ => C'-(3-Indolyl)-glycerol 3-phosphate + CO2 + H2O  (default)
   Genes: I6J27_07615 or I6J27_03420 or I6J27_03430
   Rhea 23476, 23477; KEGG R03508; MetaNetX MNXR100814

12. Tryptophan synthase (indoleglycerol phosphate), EC 4.2.1.20
   C'-(3-Indolyl)-glycerol 3-phosphate + L-Serine => Glyceraldehyde 3-phosphate + H2O + L-Tryptophan  (default)
   Genes: I6J27_03415 or (I6J27_03410 and I6J27_03415)
   Rhea 10532, 10533; KEGG R02722; MetaNetX MNXR104343

13. Tryptophan synthase (indoleglycerol phosphate), EC 4.1.2.8, 4.2.1.20
   C'-(3-Indolyl)-glycerol 3-phosphate => Glyceraldehyde 3-phosphate + Indole  (default)
   Genes: I6J27_03415 or (I6J27_03410 and I6J27_03415)
   Rhea 14081, 14082; KEGG R02340; MetaNetX MNXR99889

14. Tryptophan synthase (indole), EC 4.2.1.122, 4.2.1.20
   Indole + L-Serine => H2O + L-Tryptophan  (default)
   Genes: I6J27_03415 or (I6J27_03410 and I6J27_03415)
   Rhea 26434, 26435; KEGG R00674; MetaNetX MNXR104946

15. Phenylalanine transaminase, EC 2.6.1.1, 2.6.1.5, 2.6.1.57, 2.6.1.9
   2-Oxoglutarate + L-Phenylalanine <=> L-Glutamate + Phenylpyruvate  (default)
   Genes: I6J27_12850 or I6J27_13525 or I6J27_04475
   Rhea 25152, 25153; KEGG R00694; MetaNetX MNXR126234

16. Tyrosine transaminase, EC 2.6.1.1, 2.6.1.5, 2.6.1.57, 2.6.1.9
   2-Oxoglutarate + L-Tyrosine <=> 3-(4-Hydroxyphenyl)pyruvate + L-Glutamate  (default)
   Genes: I6J27_12850 or I6J27_13525 or I6J27_04475
   Rhea 15093, 15094; KEGG R00734; MetaNetX MNXR105000

17. Chorismate mutase, EC 5.4.99.5
   Chorismate => Prephenate  (default)
   Genes: I6J27_12010
   Rhea 13897, 13898; KEGG R01715; MetaNetX MNXR96708

18. Prephenate dehydrogenase, EC 1.3.1.12
   NAD+ + Prephenate => 3-(4-Hydroxyphenyl)pyruvate + CO2 + NADH  (default)
   Genes: I6J27_02260
   Rhea 13869, 13870; KEGG R01728; MetaNetX MNXR103121

19. Prephenate dehydratase, EC 4.2.1.51, 4.2.1.91
   H+ + Prephenate => CO2 + H2O + Phenylpyruvate  (default)
   Genes: I6J27_04090
   Rhea 21648, 21649; KEGG R01373; MetaNetX MNXR126086